Curated model of A. baumannii ATCC 19606 (BioModels MODEL2406250008): Glyoxylate and dicarboxylate metabolism; rn01100 Metabolic pathways
Organism: Acinetobacter baumannii ATCC 19606 = CIP 70.34 = JCM 6841
3 reactions and 2 genes.

- Hydroxypyruvate <=> 2-Hydroxy-3-oxopropanoate in the cytoplasm. hydroxypyruvate aldose-ketose-isomerase (EC 5.3.1.22), encoded by PROKKA_00570.
- 2-Hydroxy-3-oxopropanoate + NADH + H+ => D-Glycerate + NAD+ in the cytoplasm. (R)-Glycerate:NAD+ oxidoreductase (EC 1.1.1.60), encoded by PROKKA_02839.
- 2-Hydroxy-3-oxopropanoate + NADPH + H+ => D-Glycerate + NADP+ in the cytoplasm. (R)-Glycerate:NADP+ oxidoreductase (EC 1.1.1.60), encoded by PROKKA_02839.